Organism: Mus musculus

Receptors in cell-cell communication lists:
1. Ddr1 (Epithelial discoidin domain-containing receptor 1): listed by Baccin 2020, Cain 2020, LIANA mouse consensus, OmniPath ligrecextra, Skelly 2018; ecm ligand; curators' verdict: correct; PMID 9659900
2. Itga2 (Integrin alpha-2): listed by Cain 2020, ConnectomeDB2025, OmniPath ligrecextra, Skelly 2018; inferred from the human pair; stimulation; PMID 36233024, 32196115
3. Itgb1 (Integrin beta-1): listed by Cain 2020, ConnectomeDB2025, OmniPath ligrecextra, Skelly 2018; inferred from the human pair; stimulation; PMID 36233024, 32196115
4. Ddr2 (Discoidin domain-containing receptor 2): listed by ConnectomeDB2025; inferred from the human pair; PMID 36233024
5. Itga1+Itgb1: listed by LIANA mouse consensus
6. Itga10+Itgb1: listed by LIANA mouse consensus
7. Itga11+Itgb1: listed by LIANA mouse consensus
8. Itga2+Itgb1: listed by LIANA mouse consensus

Ligand: Col11a1
Protein name: Collagen alpha-1(XI) chain